Type: phenotype
Organism: Homo sapiens

Targets:
- [this phenotype] destabilizes HK2. PMID 26323688
- [this phenotype] destabilizes Hexokinase (protein family). PMID 26323688

Regulator: Chaperone-mediated autophagy
Identifier: SIGNOR-PH118